Triacylglycerol (16:0/18:1(9Z)/18:1(11Z)) (cpd30571) in ModelSEED biochemistry

Formed in:
- 1,2-Diacyl-sn-glycerol (1-hexadecanoyl,2-(9Z)-octadecenoyl, 16:0/18:1(9Z)) + (11Z)-octadecenoyl-coa <=> CoA + Triacylglycerol (16:0/18:1(9Z)/18:1(11Z)) (rxn34807)
- 1,2-Diacyl-sn-glycerol (1-hexadecanoyl,2-(9Z)-octadecenoyl, 16:0/18:1(9Z)) + 1-hexadecanoyl,2-(11Z)-octadecenoyl-sn-glycerol 3-phosphate <=> 1-hexadecanoyl-sn-glycerol 3-phosphate + Triacylglycerol (16:0/18:1(9Z)/18:1(11Z)) (rxn35032)
- 1,2-Diacyl-sn-glycerol (1-hexadecanoyl,2-(9Z)-octadecenoyl, 16:0/18:1(9Z)) + 1-(11Z)-octadecenoyl,2-(11Z)-octadecenoyl-sn-glycerol 3-phosphate <=> 1-octadec-11-enoyl-sn-glycerol 3-phosphate + Triacylglycerol (16:0/18:1(9Z)/18:1(11Z)) (rxn35033)
- 1,2-Diacyl-sn-glycerol (1-hexadecanoyl,2-(9Z)-octadecenoyl, 16:0/18:1(9Z)) + 1-(9Z)-octadecenoyl,2-(11Z)-octadecenoyl-sn-glycerol 3-phosphate <=> 1-octadec-9-enoyl-sn-glycerol 3-phosphate + Triacylglycerol (16:0/18:1(9Z)/18:1(11Z)) (rxn35034)
Consumed in:
- H2O + Triacylglycerol (16:0/18:1(9Z)/18:1(11Z)) <=> H+ + octadecenoate + 1,2-Diacyl-sn-glycerol (1-hexadecanoyl,2-(9Z)-octadecenoyl, 16:0/18:1(9Z)) (rxn35101)